Pathway figure: Eupatilin ameliorates spinal cord injury by inhibiting damage-associated microglia and optimizing the regenerative microenvironment
Paper: Eupatilin ameliorates spinal cord injury by inhibiting damage-associated microglia and optimizing the regenerative microenvironment. Zide Wang, et al. iScience. 2025 Nov 21;28(11). PMC12554141, F1
Text mining of the figure suggests these Homo sapiens genes: FCER1G, GRN, GUSB, ARG1
Text mining of the figure suggests these Mus musculus genes: Fcer1g, Grn, Gusb, Arg1

Caption: Overview of workflow and the mechanism of Eupatilin in treating SCIThe upper panel delineates the design of the in-silico data analysis pathway, outlining the methodologies employed to investigate the potential therapeutic impacts of Eupatilin on SCI.The left lower panel delineates the workflow of the animal experimentation conducted in this study. The right lower panel elucidates the mechanism underlying the therapeutic effects of Eupatilin on SCI, as confirmed by this study. Specifically, Eupatilin exerts its effects by inhibiting damage-associated microglia (DAM)-related key genes, thereby promoting the transition of DAM to a homeostatic microglial phenotype. This transition, in consequence, alters the expression profile of cytokines, enhances the regenerative microenvironment, and facilitates neural regeneration and functional recovery following SCI
